Possible Homo sapiens genes, matched automatically to the figure's text: RAN, RANGAP1, RANBP1, NUP50
Possible Mus musculus genes, matched automatically to the figure's text: Ran, Rangap1, Ranbp1, Nup50

Caption: Importin β, importin α and an NLS-cargo assembly in the cytoplasm travel through the nuclear pore. The disassembly of the import complex is started by the binding of RanGTP to importin β, which causes release of the IBB domain. Disassembly of the NLS-cargo from importin α is a concerted effort of the IBB domain, the nucleoporin Nup50 and the importin α-recycling factor CAS. The empty importins are recycled back to the cytoplasm, where they are released to restart the import cycle via hydrolysis of RanGTP.
Paper: Diversification of importin-α isoforms in cellular trafficking and disease states. Ruth A. Pumroy, et al. Biochem J. ;466(1):13-28. PMC4405237, F1
Pathway figure: Diversification of importinA isoforms in cellular trafficking and disease states
